CDH12: pathway-derived functional interactions
Reactome functional interaction network. Organism: Homo sapiens.

CDH12 is acted on by [catalysis, same complex, shared input] CTNNB1.
CDH12 is functionally linked, without direction, to [same complex, shared input] ACTA1, ACTA2, ACTB, ACTBL2, ACTC1, ACTG1, ACTG2, CTNNA1, CTNNA2, CTNND1, JUP.
CDH12 is functionally linked, without direction, to [same complex] CTNNA3, CTNNAL1.
CDH12 is functionally linked, without direction, to [shared input] CDH1, CDH10, CDH11, CDH13, CDH15, CDH16, CDH17, CDH18, CDH19, CDH20, CDH22, CDH23, CDH24, CDH3, CDH4, CDH5, CDH6, CDH7, CDH8, CDH9, CDHR1, CDHR2, CELSR1, CELSR2, CELSR3, DCHS1, FAT1, FAT2, PCDH1, PCDH10, PCDH11X, PCDH11Y, PCDH12, PCDH15, PCDH20, PCDH7, PCDH8, PCDH9, PCDHA1, PCDHA10, PCDHA11, PCDHA12, PCDHA13, PCDHA2, PCDHA3, PCDHA4, PCDHA5, PCDHA6, PCDHA7, PCDHA8, PCDHA9, PCDHAC1, PCDHAC2, PCDHB1, PCDHB10, PCDHB11, PCDHB12, PCDHB13, PCDHB14, PCDHB15, PCDHB16, PCDHB2, PCDHB3, PCDHB4, PCDHB5, PCDHB6, PCDHB7, PCDHB8, PCDHGA1, PCDHGA10, PCDHGA11, PCDHGA12, PCDHGA2, PCDHGA3, PCDHGA5, PCDHGA6, PCDHGA7, PCDHGA8, PCDHGB1, PCDHGB2, PCDHGB4, PCDHGB6, PCDHGB7, PCDHGC3, PCDHGC4, PCDHGC5.